Interleukin-1B Induces Blood–Brain Barrier Disruption by Downregulating Sonic Hedgehog in Astrocytes
Interleukin-1β Induces Blood–Brain Barrier Disruption by Downregulating Sonic Hedgehog in Astrocytes. Yue Wang, et al. PLoS One. 2014;9(10):e110024. PMC4196962, F6

(A) Model of SHH signaling pathway in brain capillary endothelial cells. Secreted SHH binds and inactivates its receptor Patched-1, which allowed Smoothened to activate the transcription factor Gli-1. Gli-1 upregulates tight junction proteins and enhances BBB integrity. (B) Model of BBB breakdown by IL-1β. Under healthy conditions (left), astrocytes secrete SHH to upregulate tight junction proteins in endothelial cells and maintain BBB integrity. Under pathologic conditions (right), pathogenic stimuli such as amyloid β, DAMPs, or cytokines induce microglia to release IL-1β. IL-1β suppresses astrocytic SHH production, leading to downregulation of tight junction proteins in endothelial cells and disintegrity of the BBB. IL-1β also activates astrocytes to release pro-inflammatory chemokines such as CXCL2, CCL2, and CCL20. These chemokines induce migration of immune cells, thereby worsening BBB disruption and neuroinflammation. Neut, neutrophils; Mo, monocytes; MΦ, macrophage; DC, dendritic cells; T, T cells.

Candidate Homo sapiens genes, from OCR of the figure and alias matching: SHH, SMO, PTCH1, GLI1, IL1B, CXCL2, CCL2, CCL20
Candidate Mus musculus genes, from OCR of the figure and alias matching: Shh, Ptch1, Gli1, Cxcl2, Ccl2, Ccl20
